EC 3.1.4.11: phosphoinositide phospholipase C (BRENDA) (part 4 of 8)
Reaction: 1-phosphatidyl-1D-myo-inositol 4,5-bisphosphate + H2O = 1D-myo-inositol 1,4,5-trisphosphate + diacylglycerol

Rebecchi, M.J.; Pentyala, S.N. Structure, function, and control of phosphoinositide-specific phospholipase C (2000), Physiol. Rev., 80, 1291-1335.
Organisms: Arabidopsis thaliana, Dictyostelium discoideum, Drosophila sp. (in: flies), Homo sapiens, Rattus norvegicus, Mus musculus, Saccharomyces cerevisiae, Saccharomyces cerevisiae PLC1p
Protein: AtPLC1S, AtPLC2, delta-related isotypes [Arabidopsis thaliana]; DdPLC, homolog to mammalian PLC-delta [Dictyostelium discoideum]; NorpA, PLC-21 [Drosophila sp. (in: flies)]; PLC-beta [Mus musculus]; PLC1p [Saccharomyces cerevisiae, Saccharomyces cerevisiae PLC1p]
Natural substrates and products: AtPLC1S is involved in stress responses, AtPLC2 not [Arabidopsis thaliana]; cellular signaling [Rattus norvegicus]; cellular signaling, regulation of PLC activity [Homo sapiens]; PLC plays a key role in photoreceptor response [Drosophila sp. (in: flies)]; PLC-beta1 is nessecary for the development and/or maintenance of brain inhibitory pathways, the retinal variants of PLC-beta4 function in signal processing within the retina, PLC-beta3 plays a role in the early development [Mus musculus]
Substrates and products: 1-phosphatidyl-1D-myo-inositol 4,5-bisphosphate + H2O -> 1D-myo-inositol 1,4,5-trisphosphate + diacylglycerol [Drosophila sp. (in: flies), Mus musculus, Arabidopsis thaliana, Dictyostelium discoideum]; 1-phosphatidyl-1D-myo-inositol 4,5-bisphosphate + H2O -> 1D-myo-inositol 1,4,5-trisphosphate + diacylglycerol (preferred substrate) [Saccharomyces cerevisiae, Saccharomyces cerevisiae PLC1p]; 1-phosphatidyl-1D-myo-inositol 4,5-bisphosphate + H2O -> 1D-myo-inositol 1,4,5-trisphosphate + diacylglycerol (domain structures of PLC-beta, -gamma and -delta isoenzymes) [Homo sapiens]; 1-phosphatidyl-1D-myo-inositol 4,5-bisphosphate + H2O -> 1D-myo-inositol 1,4,5-trisphosphate + diacylglycerol (domain structures of PLCbeta, -gamma and -delta isoenzymes) [Rattus norvegicus]
Metals and ions: Ca2+ (Ca2+-dependent) [Saccharomyces cerevisiae]
Activators (+): G protein betagamma (may be the main positive regulator of DdPLC) [Dictyostelium discoideum]
Source tissue: astrocyte (adult brain, PLC-delta1 is concentrated in astroglial cells, much lower levels in neurons) [Rattus norvegicus]; brain (adult, PLC-gamma1 is diffusely distributed, expression pattern of PLC-gamma1 and PLC-delta1 during development, expression pattern of PLC-gamma2) [Rattus norvegicus]; embryo (high PLC-beta3 expression in very early embryos) [Mus musculus]; embryo (PLC-gamma homolog, widely distributed in the embryo) [Drosophila sp. (in: flies)]; eye (NorpA type I, eye-specific) [Drosophila sp. (in: flies)]; flower (constitutive expression of AtPLC2 in vegetative and floral tissues) [Arabidopsis thaliana]; head (PLC-21 type I, head-specific) [Drosophila sp. (in: flies)]; hippocampus (PLC-beta1 is prominently expressed in hippocampal pyramidal cells) [Mus musculus]; leaf (AtPLC1S is concentrated in shoot and leaf) [Arabidopsis thaliana]; PLC-beta2 is highly expressed in cells of the immune system [Mus musculus]; neuron (adult brain, much lower levels of PLC-delta1 in neurons than in astroglial cells) [Rattus norvegicus]; oocyte (high PLC-beta3 expression in unfertilized oocytes) [Mus musculus]; retina (PLC-beta4) [Mus musculus]; shoot (AtPLC1S is concentrated in shoot and leaf) [Arabidopsis thaliana]; vegetative cell (constitutive expression of AtPLC2 in vegetative and floral tissues) [Arabidopsis thaliana]
Post-translational modification: phosphoprotein (PLC-gamma1, phosphorylation sites: Tyr-771 and Tyr-783) [Homo sapiens]
Variants: C1094S (NorpA mutant with slowed activation and deactivation) [Drosophila sp. (in: flies)]; DdPLC null mutant fails to aggregate at low cell densities [Dictyostelium discoideum]; flies lacking NorpA are blind [Drosophila sp. (in: flies)]; mutant mice lacking PLC-beta1: sudden death due to epileptic-like seizures, mutant mice lacking PLC-beta2 and PLC-beta4: phenotypes, homozygous disruption of the PLC-beta3 gene is lethal by day 2.5 of development, mutant mice with disruption of one or both copies of the PLC-gamma1 gene, homozygous mice die by embryonic day 9 [Mus musculus]; PLC1 deletion mutant with slowed growth [Saccharomyces cerevisiae]
Subunits: x * 91000 [Dictyostelium discoideum]
Molecular weight: 91000 Da (x * 91000) [Dictyostelium discoideum]
Application: medicine (PLC-gamma1 may permit the progression of some tumors) [Homo sapiens]
Names used: NorpA (Drosophila sp. PLC-beta homolog) [Drosophila sp. (in: flies)]; PLC-21 (Drosophila sp. PLC-beta homolog) [Drosophila sp. (in: flies)]

Hwang, J.I.; Oh, Y.S.; Shin, K.J.; Kim, H.; Ryu, S.H.; Suh, P.G. Molecular cloning and characterization of a novel phospholipase C, PLC-eta (2005), Biochem. J., 389, 181-186.
Organisms: Homo sapiens, Mus musculus
Protein: PLCH1 (Q4KWH8) [Homo sapiens]; Plch1 (Q4KWH5) [Mus musculus]
Natural substrates and products: PLC-eta may perform fundamental roles in the brain [Homo sapiens, Mus musculus]
Substrates and products: 1-phosphatidyl-1D-myo-inositol 4,5-bisphosphate + H2O -> 1D-myo-inositol 1,4,5-trisphosphate + diacylglycerol [Homo sapiens, Mus musculus]
Metals and ions: Ca2+ (recombinant enzyme is Ca2+-dependent) [Homo sapiens, Mus musculus]
Source tissue: brain [Homo sapiens, Mus musculus]; cerebellar Purkinje cell [Homo sapiens, Mus musculus]; cerebral cortex [Homo sapiens, Mus musculus]; hippocampus [Homo sapiens, Mus musculus]; spinal cord [Homo sapiens, Mus musculus]; zona incerta [Homo sapiens, Mus musculus]
Subunits: x * 115000, calculated from sequence [Homo sapiens, Mus musculus]
Molecular weight: 115000 Da (x * 115000, calculated from sequence) [Homo sapiens, Mus musculus]
Names used: hPLC-eta [Homo sapiens]; mPLC-eta [Mus musculus]; phospholipase C-eta1a [Homo sapiens, Mus musculus]; phospholipase C-eta1b [Homo sapiens]; phospholipase C-eta1c [Mus musculus]

Fang, J.; Marchesini, N.; Moreno, S.N. A Toxoplasma gondii phosphoinositide phospholipase C (TgPI-PLC) with high affinity for phosphatidylinositol (2006), Biochem. J., 394, 417-425.
Organisms: Toxoplasma gondii
Protein: Q3ZTU7
Substrates and products: 1-phosphatidyl-1D-myo-inositol 4,5-bisphosphate + H2O -> 1D-myo-inositol 1,4,5-trisphosphate + diacylglycerol; phosphatidylinositol + H2O -> ?
Metals and ions: Ca2+ (when phosphatidylinositol is used as a substrate, the enzyme activity increases with increasing free Ca2+ concentrations above 0.001 mM, and the activity decreases when free Ca2+-concentration exceeded 1 mM. When 1-phosphatidyl-1D-myo-inositol 4,5-bisphosphate is used as substrate, the enzyme is activated at lower Ca2+-concentrations and its activity increases with increasing free Ca2+ concentration. Addition of 3 mM MgCl2 stimulates hydrolysis of 1-phosphatidyl-1D-myo-inositol 4,5-bisphosphate and inhibites hydrolysis of phosphatidylinositol); Mg2+ (slight stimulation of hydrolysis of 1-phosphatidyl-1D-myo-inositol 4,5-bisphosphate)
Inhibitors (-): Ca2+ (when phosphatidylinositol is used as a substrate, the enzyme activity increases with increasing free Ca2+ concentrations above 1 µM, and the activity decreases when free Ca2+-concentration exceeded 1 mM. When 1-phosphatidyl-1D-myo-inositol 4,5-bisphosphate is used as substrate, the enzyme is activated at lower Ca2+-concentrations and its activity increases with increasing free Ca2+ concentration. Addition of 3 mM MgCl2 stimulates hydrolysis 1-phosphatidyl-1D-myo-inositol 4,5-bisphosphate and inhibites hydrolysis of phosphatidylinositol); Mg2+ (hydrolysis of phosphatidylinositol); neomycin (hydrolysis of phosphatidylinositol and 1-phosphatidyl-1D-myo-inositol 4,5-bisphosphate); substance 48/80 (inhibition is more pronounced with phosphatidylinositol as substrate than with 1-phosphatidyl-1D-myo-inositol 4,5-bisphosphate)
KM: 0.079 mM for phosphatidylinositol (recombinant enzyme); 0.13 mM for 1-phosphatidyl-1D-myo-inositol 4,5-bisphosphate (recombinant enzyme)
Localisation: plasma membrane (extracellular phase of plasma membrane)
Source tissue: tachyzoite
Molecular weight: 121000 Da (calculated from sequence)
pH optimum: 7.2-7.5 (hydrolysis of 1-phosphatidyl-1D-myo-inositol 4,5-bisphosphate); 8 (hydrolysis of phosphatidylinositol)
pH range: 7.1-7.6 (pH 7.1: about 85% of maximal activity, pH 7.6: about 65% of maximal activity, hydrolysis of 1-phosphatidyl-1D-myo-inositol 4,5-bisphosphate); 7.1-9.2 (pH 7.1: about 90% of maximal activity, pH 9.2: about 85% of maximal activity, hydrolysis of phosphatidylinositol)
Temperature optimum: 20 °C (hydrolysis of phosphatidylinositol); 30 °C (hydrolysis of 1-phosphatidyl-1D-myo-inositol 4,5-bisphosphate)
Temperature range: 5-30 °C (5°C: about 50% of maximal activity, 30°C: about 45% of maximal activity, hydrolysis of phosphatidylinositol); 15-37 °C (15°C: about 75% of maximal activity, 37°C: about 80% of maximal activity, hydrolysis of 1-phosphatidyl-1D-myo-inositol 4,5-bisphosphate)
Cloning: expression in Escherichia coli BL21
Names used: TgPI-PLC

Apiyo, D.; Zhao, L.; Tsai, M.D.; Selby, T.L. X-ray structure of the R69D phosphatidylinositol-specific phospholipase C enzyme: insight into the role of calcium and surrounding amino acids in active site geometry and catalysis (2005), Biochemistry, 44, 9980-9989.
Organisms: Bacillus thuringiensis
Crystal structure: hanging drop vapor diffusion method, X-ray crystal structure of R69D at 2.1 A resolution

Lukinovic-Skudar, V.; Donlagic, L.; Banfic, H.; Visnjic, D. Nuclear phospholipase C-beta1b activation during G2/M and late G1 phase in nocodazole-synchronized HL-60 cells (2005), Biochim. Biophys. Acta, 1733, 148-156.
Organisms: Homo sapiens
Substrates and products: 1-phosphatidyl-1D-myo-inositol 4,5-bisphosphate + H2O -> 1D-myo-inositol 1,4,5-trisphosphate + diacylglycerol
Localisation: nucleus
Source tissue: HL-60 cell (phosphorylation of nuclear PLC-beta1b on serine occurs at the G2/M and the late G1 phase and is necessary for the progression of the cells through the cell cycle)
Post-translational modification: phosphoprotein (phosphorylation of nuclear PLC-beta1b on serine occurs at the G2/M and the late G1 phase and is necessary for the progression of the cells through the cell cycle)
Names used: phosphatidylinositol-specific phospholipase C; PI-PLC; PLC-beta1b

Hardie, R.C. Inhibition of phospholipase C activity in Drosophila photoreceptors by 1,2-bis(2-aminophenoxy)ethane N,N,N',N'-tetraacetic acid (BAPTA) and di-bromo BAPTA (2005), Cell Calcium, 38, 547-556.
Organisms: Drosophila sp. (in: flies)
Metals and ions: non-physiologically low level of Ca2+ (below 100 nM) suppresses both basal and light-induced phospholipase C activity
Inhibitors (-): 1,2-bis(2-aminophenoxy)ethane N,N,N',N'-tetraacetic acid; dibromo 1,2-bis(2-aminophenoxy)ethane N,N,N',N'-tetraacetic acid

vom Dorp, F.; Sari, A.Y.; Sanders, H.; Keiper, M.; Oude Weernink, P.A.; Jakobs, K.H.; Schmidt, M. Inhibition of phospholipase C-epsilon by Gi-coupled receptors (2004), Cell. Signal., 16, 921-928.
Organisms: Homo sapiens
Natural substrates and products: Gi-coupled receptors can inhibit PLC-epsilon, most likely by suppressing formation of cyclic AMP required for Epac-mediated Rap2B activation
Source tissue: HEK-293 cell
Names used: phospholipase C-epsilon; PLC-epsilon

Wang, H.; Oestreich, E.A.; Maekawa, N.; Bullard, T.A.; Vikstrom, K.L.; Dirksen, R.T.; Kelley, G.G.; Blaxall, B.C.; Smrcka, A.V. Phospholipase C epsilon modulates beta-adrenergic receptor-dependent cardiac contraction and inhibits cardiac hypertrophy (2005), Circ. Res., 97, 1305-1313.
Organisms: Mus musculus
Natural substrates and products: phospholipase C epsilon modulates beta-adrenergic receptor-dependent cardiac contraction and inhibits cardiac hypertrophy
Names used: phospholipase C epsilon

Kim, M.S.; Seo, J.S.; Choi, G.E.; Lim, S.U.; Chung, J.K.; Lee, H.H. Molecular cloning and expression analysis of phospholipase Cd from mud loach, Misgurnus mizolepis (2004), Comp. Biochem. Physiol. B, 139B, 681-693.
Organisms: Misgurnus mizolepis
Protein: Q7T274
Substrates and products: 1-phosphatidyl-1D-myo-inositol 4,5-bisphosphate + H2O -> 1D-myo-inositol 1,4,5-trisphosphate + diacylglycerol
Metals and ions: Ca2+ (dependent on)
Source tissue: liver
Cloning: expression in Escherichia coli BL21 (DE3) using pET28a vector, expression as a histidine-tagged fusion protein
Purification: recombinant
Names used: phospholipase C-delta1

Kulisz, A.; Dowal, L.; Scarlata, S.; Shen, S.S. Cloning and characterization of a phospholipase C-beta isoform from the sea urchin Lytechinus pictus (2005), Dev. Growth Differ., 47, 307-321.
Organisms: Lytechinus pictus
Natural substrates and products: suPLCbeta is activated by G protein betagamma subunits
Substrates and products: 1-phosphatidyl-1D-myo-inositol 4,5-bisphosphate + H2O -> 1D-myo-inositol 1,4,5-trisphosphate + diacylglycerol
Localisation: plasma membrane
Source tissue: egg
Purification: recombinant
Names used: suPLCbeta

Kim, Y.J.; Kim, J.E.; Lee, J.H.; Lee, M.H.; Jung, H.W.; Bahk, Y.Y.; Hwang, B.K.; Hwang, I.; Kim, W.T. The Vr-PLC3 gene encodes a putative plasma membrane-localized phosphoinositide-specific phospholipase C whose expression is induced by abiotic stress in mung bean (Vigna radiata L.) (2004), FEBS Lett., 556, 127-136.
Organisms: Vigna radiata
Protein: PLC2 (Q6SA76), PLC1 (Q6TM09), PLC3 (Q6TM10)
Natural substrates and products: the Vr-PLC3 protein is specifically activated by drought and salt stress in an abscisic acid-independent manner, with its induction being faster in roots than in leaf tissue
Substrates and products: 1-phosphatidyl-1D-myo-inositol 4,5-bisphosphate + H2O -> 1D-myo-inositol 1,4,5-trisphosphate + diacylglycerol
Activators (+): mannitol (drought treatment); expression is induced by abiotic stress; expression is induced by abiotic stress. The expression of Vr-PLC3 mRNA is unaffected by treatment with exogenous abscisic acid for 24 h. This raises the possibility that water and salt stress induction of Vr-PLC3 is mediated by an abscisic acid-independent pathway; NaCl (salt treatment)
Localisation: Vr-PLC1 and Vr-PLC2 transcripts are constitutively expressed to varying degrees in every tissue of mung bean plants examined; plasma membrane; plasma membrane (the Vr-PLC3 protein is predominantly localized to plasma membrane)
Source tissue: apical hook; flower; hypocotyl; leaf; leaf (the Vr-PLC3 protein is specifically activated by drough and salt stress in an abscisic acid-independent manner, with its induction being faster in roots than in leaf tissue); Vr-PLC1 and Vr-PLC2 transcripts are constitutively expressed to varying degrees in every tissue of mung bean plants examined; Vr-PLC3 mRNA level is very low under normal growth conditions and is rapidly induced in an abscisic acid-independent manner under environmental stress conditions (drought and high salinity). Using a green fluorescent protein (GFP) shows that the GFP-Vr-PLC3 fusion protein is localized primarily to the plasma membrane of the Arabidopsis protoplast; root; root (the Vr-PLC3 protein is specifically activated by drough and salt stress in an abscisic acid-independent manner, with its induction being faster in roots than in leaf tissue); seedling (containing hypocotyl and roots); stem
Molecular weight: 67400 Da (primary sequence of Vr-PLC3)
Cloning: the GFP-Vr-PLC3 and control smGFP plasmids are introduced into protoplasts prepared from Arabidopsis seedlings by polyethylene glycol treatment
Names used: phosphatidylinositide-specific phospholipase C; phosphoinositide-specific phospholipase C; PI-PLC; Vr-PLC1; Vr-PLC2; Vr-PLC3; Vr-PLC3 protein

Crljen, V.; Visnjic, D.; Banfic, H. Presence of different phospholipase C isoforms in the nucleus and their activation during compensatory liver growth (2004), FEBS Lett., 571, 35-42.
Organisms: Rattus norvegicus
Substrates and products: 1-phosphatidyl-1D-myo-inositol 4,5-bisphosphate + H2O -> 1D-myo-inositol 1,4,5-trisphosphate + diacylglycerol (PLC beta1b); 1-phosphatidyl-1D-myo-inositol 4,5-bisphosphate + H2O -> 1D-myo-inositol 1,4,5-trisphosphate + diacylglycerol (PLC-delta1); 1-phosphatidyl-1D-myo-inositol 4,5-bisphosphate + H2O -> 1D-myo-inositol 1,4,5-trisphosphate + diacylglycerol (PLC-gamma1)
Localisation: chromatin (PLC-delta1); nucleus (an early increase in PLC-beta1b activity (6 h after partial hepatectomy) in nuclear matrix is associated with serine phosphorylation of the enzyme, the later increase (20 h after partial hepatectomy) paralleles the increase in the amount of protein); nucleus (nuclear matrix, PLC-gamma1)
Source tissue: liver (an early increase in PLC-beta1b activity (6 h after partial hepatectomy) in nuclear matrix is associated with serine phosphorylation of the enzyme, the later increase (20 h after partial hepatectomy) paralleles the increase in the amount of protein); liver (the activity of PLC-delta1 and the amount of protein found in chromatin is increased only at 20 h after partial hepatectomy); liver (the increase in the PLC-gamma1 activity measured at 6 h and 20 h after partial hepatectomy is associated with tyrosine phosphorylation of the enzyme)
Post-translational modification: phosphoprotein (an early increase in PLC-beta1b activity (6 h after partial hepatectomy) in nuclear matrix is associated with serine phosphorylation of the enzyme); phosphoprotein (the increase in the PLC-gamma1 activity measured at 6 h and 20 h after partial hepatectomy is associated with tyrosine phosphorylation of the enzyme)
Names used: PLC beta1b; PLC-delta1; PLC-gamma1

Peng, H.H.; Hodgson, L.; Henderson, A.J.; Dong, C. Involvement of phospholipase C signaling in melanoma cell-induced endothelial junction disassembly (2005), Front. Biosci., 10, 1597-1606.
Organisms: Homo sapiens
Natural substrates and products: involvement of phospholipase C signaling in melanoma cell-induced endothelial junction disassembly
Metals and ions: Ca2+
Inhibitors (-): U-73122
Source tissue: HUVEC cell; HUVEC cell (human umbilical vein endothelial cell)
Names used: phosphatidylinositol-specific phospholipase C; PI-PLC

Martelli, A.M.; Fiume, R.; Faenza, I.; Tabellini, G.; Evangelista, C.; Bortul, R.; Follo, M.Y.; Fala, F.; Cocco, L. Nuclear phosphoinositide specific phospholipase C (PI-PLC)-beta 1: a central intermediary in nuclear lipid-dependent signal transduction (2005), Histol. Histopathol., 20, 1251-1260.
Organisms: Cricetulus griseus, Homo sapiens, Mus musculus, Rattus norvegicus
Localisation: nucleus (isoenzyme PI-PLC-beta1) [Cricetulus griseus, Rattus norvegicus]; nucleus (isoenzyme PI-PLC-ß1) [Mus musculus, Homo sapiens]
Source tissue: CCL39 cell (isoenzyme PI-PLC-beta1) [Cricetulus griseus]; cytotoxic T-lymphocyte (isoenzyme PI-PLC-ß1) [Homo sapiens]; erythroleukemia cell (isoenzyme PI-PLC-ß1) [Mus musculus]; glioma cell (C6Bu-1 rat glioma cell, isoenzyme PI-PLC-beta1) [Rattus norvegicus]; hepatocyte (isoenzyme PI-PLC-beta1) [Rattus norvegicus]; HL-60 cell (isoenzyme PI-PLC-ß1) [Homo sapiens]; myoblast (C2C12 rat myoblast, isoenzyme PI-PLC-beta1) [Rattus norvegicus]; NIH-3T3 cell (isoenzyme PI-PLC-ß1) [Mus musculus]; oocyte (isoenzyme PI-PLC-ß1) [Mus musculus]; SAOS-2 cell (isoenzyme PI-PLC-ß1) [Homo sapiens]
Names used: PI-PLC-beta1 [Cricetulus griseus, Rattus norvegicus]; PI-PLC-ß1 [Mus musculus, Homo sapiens]

Stewart, A.J.; Mukherjee, J.; Roberts, S.J.; Lester, D.; Farquharson, C. Identification of a novel class of mammalian phosphoinositol-specific phospholipase C enzymes (2005), Int. J. Mol. Med., 15, 117-121.
Organisms: Homo sapiens, Mus musculus
Natural substrates and products: PLC-eta enzymes may function in the membrane-mediated signaling cascade through intracellular Ca2+ and protein kinase C pathways [Mus musculus, Homo sapiens]
Substrates and products: 1-phosphatidyl-1D-myo-inositol 4,5-bisphosphate + H2O -> 1D-myo-inositol 1,4,5-trisphosphate + diacylglycerol [Mus musculus, Homo sapiens]
Source tissue: anaplastic oligodendroglioma cell (anaplastic, PLC-eta2) [Homo sapiens]; anaplastic oligodendroglioma cell (PLC-eta2) [Homo sapiens]; brain (PLC-eta1) [Mus musculus]; brain (PLC-eta2) [Mus musculus]; colon (PLC-eta1) [Homo sapiens]; embryonic stem cell (PLC-eta1) [Homo sapiens]; eye (PLC-eta1) [Mus musculus]; head (upper head, PLC-eta1) [Mus musculus]; kidney (PLC-eta1) [Mus musculus]; lymph (PLC-eta1) [Homo sapiens]; lymph (PLC-eta2) [Homo sapiens]; nerve tumor cell (PLC-eta1) [Homo sapiens]; nerve tumor cell (PLC-eta2) [Homo sapiens]; neural retina (PLC-eta1) [Mus musculus]; optic nerve (PLC-eta1) [Homo sapiens]; optic nerve (PLC-eta2) [Homo sapiens]; pancreatic islet (PLC-eta1) [Homo sapiens]; pancreatic islet (PLC-eta2) [Homo sapiens]; pituitary gland (PLC-eta1) [Homo sapiens]; pituitary gland (PLC-eta2) [Homo sapiens]; retinoblastoma cell (PLC-eta1) [Homo sapiens]; retinoblastoma cell (PLC-eta2) [Homo sapiens]; teratocarcinoma cell (PLC-eta1) [Homo sapiens]
Names used: PLC-eta1 [Mus musculus, Homo sapiens]; PLC-eta2 [Mus musculus, Homo sapiens]

Oh, W.K.; Oh, H.; Kim, B.Y.; Kim, B.S.; Ahn, J.S. CRM-51006, a new phospholipase C (PLC) inhibitor, produced by unidentified fungal strain MT51005 (2004), J. Antibiot., 57, 808-811.
Organisms: Bos taurus
Inhibitors (-): CRM-51006 (i.e. 1-(3-ethyl-2,4-dihydroxyphenyl)-2-methylhexan-1-one)
Source tissue: cerebellum
Names used: PLCgamma1

Kim, S.K.; Wee, S.M.; Chang, J.S.; Kwon, T.K.; Min do, S.; Lee, Y.H.; Suh, P.G. Point mutations in the split PLC-gamma1 PH domain modulate phosphoinositide binding (2004), J. Biochem. Mol. Biol., 37, 720-725.
Organisms: Rattus norvegicus
Protein: expression in COS-7 cells
Substrates and products: 1-phosphatidyl-1D-myo-inositol 4,5-bisphosphate + H2O -> 1D-myo-inositol 1,4,5-trisphosphate + diacylglycerol (amino acids Pro500 and His503 are critical for binding of PLC-gamma1 to one of its substrates, 1-phosphatidyl-1D-myo-inositol 4,5-bisphosphate in the membrane)
Variants: H503A (mutant enzyme shows reduced affinity for phosphoinositide binding and reduced hydrolysis of 1-phosphatidyl-1D-myo-inositol 4,5-bisphosphate); P500A (mutant enzyme shows reduced affinity for phosphoinositide binding and reduced hydrolysis of 1-phosphatidyl-1D-myo-inositol 4,5-bisphosphate)
Cloning: expression in COS-7 cells
Names used: phospholipase C; PLC-gamma1

Thore, S.; Dyachok, O.; Tengholm, A. Oscillations of phospholipase C activity triggered by depolarization and Ca2+ influx in insulin-secreting cells (2004), J. Biol. Chem., 279, 19396-19400.
Organisms: Rattus norvegicus
Natural substrates and products: PLC activity is under tight dynamic control of the Ca2+ concentration. In insulin-secreting beta-cells, this mechanism provides a link between Ca2+ influx and release from intracellular stores that may be important in the regulation of insulin secretion
Metals and ions: Ca2+ (required)
Localisation: plasma membrane (activation of PLC by muscarinic acid or purinergic receptor stimulation results in translocation from the plasma membrane to the cytoplasm)
Source tissue: INS-1 cell
Names used: PLCdeta1

Seifert, J.P.; Wing, M.R.; Snyder, J.T.; Gershburg, S.; Sondek, J.; Harden, T.K. RhoA activates purified phospholipase C-epsilon by a guanine nucleotide-dependent mechanism (2004), J. Biol. Chem., 279, 47992-47997.
Organisms: Rattus norvegicus
Substrates and products: 1-phosphatidyl-1D-myo-inositol 4,5-bisphosphate + H2O -> 1D-myo-inositol 1,4,5-trisphosphate + diacylglycerol; phosphatidylinositol 4-phosphate + H2O -> 1D-myo-inositol 4,5-bisphosphate + diacylglycerol
Activators (+): RhoA (PLC-epsilon is a direct downstream efector for RhoA. RhA-dependent activation of PLC-epsilon depends on a unique insert within the catalytic core of the phospholipase)
KM: 0.006 mM for 1-phosphatidyl-1D-myo-inositol 4,5-bisphosphate (25°C, pH 7.4)
Names used: phospholipase C-epsilon; PLC-epsilon

Okura, M.; Fang, J.; Salto, M.L.; Singer, R.S.; Docampo, R.; Moreno, S.N. A lipid-modified phosphoinositide-specific phospholipase C (TcPI-PLC) is involved in differentiation of trypomastigotes to amastigotes of Trypanosoma cruzi (2005), J. Biol. Chem., 280, 16235-16243.
Organisms: Trypanosoma cruzi
Natural substrates and products: when expressed in plasma membrane, TcPI-PLC is involved in differentiation of trypomastigotes to amastigotes of Trypanosoma cruzi, an essential step for the intracellular replication of these parasites
Localisation: plasma membrane
Names used: TcPI-PLC

Nakahara, M.; Shimozawa, M.; Nakamura, Y.; Irino, Y.; Morita, M.; Kudo, Y.; Fukami, K. A novel phospholipase C, PLC(eta)2, is a neuron-specific isozyme (2005), J. Biol. Chem., 280, 29128-29134.
Organisms: Mus musculus
Protein: Plch2 (A2AP18)
Natural substrates and products: the neuron-specific enzyme may be important for the formation and/or maintenance of the neuronal network in the postnatal brain
Substrates and products: 1-phosphatidyl-1D-myo-inositol 4,5-bisphosphate + H2O -> 1D-myo-inositol 1,4,5-trisphosphate + diacylglycerol
Metals and ions: Ca2+ (maximal activity at 0.001 mM)
Localisation: plasma membrane
Source tissue: brain (PLCeta2 is restricted to brain. PLCeta2 gradually increases during brain development. PLCeta2 is not detected in embryos. At 1 week after birth PLCeta2 is barely detected and expression is first observed at weeks after birth); cerebral cortex (PLCeta2 is restricted to brain. PLCeta2 gradually increases during brain development. PLCeta2 is not detected in embryos. At 1 week after birth PLCeta2 is barely detected and expression is first observed at weeks after birth); hippocampus (PLCeta2 is restricted to brain. PLCeta2 gradually increases during brain development. PLCeta2 is not detected in embryos. At 1 week after birth PLCeta2 is barely detected and expression is first observed at weeks after birth); olfactory bulb (PLCeta2 is restricted to brain. PLCeta2 gradually increases during brain development. PLCeta2 is not detected in embryos. At 1 week after birth PLCeta2 is barely detected and expression is first observed at weeks after birth)
pH optimum: 7
Names used: PLCeta2

Piechulek, T.; Rehlen, T.; Walliser, C.; Vatter, P.; Moepps, B.; Gierschik, P. Isozyme-specific stimulation of phospholipase C-gamma2 by Rac GTPases (2005), J. Biol. Chem., 280, 38923-38931.
Organisms: Homo sapiens
Natural substrates and products: wild-type Rac GTPase with guanosine 5'-(3-O-thio)triphosphate causes a marked stimulation of PLCgamma2 but has no effect on the activity of PLCgamma1. The mechanism of PLCgamma2 activation by Rac GTPase involves neither protein phosphorylation nor PI3K-mediated generation of phosphatidylinositol 3,4,5-trisphosphate
Substrates and products: 1-phosphatidyl-1D-myo-inositol 4,5-bisphosphate + H2O -> 1D-myo-inositol 1,4,5-trisphosphate + diacylglycerol
Cloning: expression in baculovirus-infected insect cells
Names used: phospholipase C-gamma2

Tassi, I.; Presti, R.; Kim, S.; Yokoyama, W.M.; Gilfillan, S.; Colonna, M. Phospholipase C-gamma2 is a critical signaling mediator for murine NK cell activating receptors (2005), J. Immunol., 175, 749-754.
Organisms: Mus musculus
Natural substrates and products: PLCgamma2 is crucial for development of the NL cell receptor repertoire and signaling of activating NK cell receptors, mediating optimal NL cell function in vivo
Source tissue: NK cell (PLCgamma2 is the predominant isoform)
Names used: phospholipase C-gamma2; PLCgamma2

Yoon, J.; Leung, H.T.; Lee, S.; Geng, C.; Kim, Y.; Baek, K.; Pak, W.L. Specific molecular alterations in the norpA-encoded phospholipase C of Drosophila and their effects on electrophysiological responses in vivo (2004), J. Neurochem., 89, 998-1008.
Organisms: Drosophila sp. (in: flies)
Natural substrates and products: phospholipase C is a key factor determining the photoreceptor sensitivity
Substrates and products: 1-phosphatidyl-1D-myo-inositol 4,5-bisphosphate + H2O -> 1D-myo-inositol 1,4,5-trisphosphate + diacylglycerol
Source tissue: eye (homogenate)

Hou, C.; Kirchner, T.; Singer, M.; Matheis, M.; Argentieri, D.; Cavender, D. In vivo activity of a phospholipase C inhibitor, 1-(6-((17beta-3-methoxyestra-1,3,5(10)-trien-17-yl)amino)hexyl)-1H-pyrrole-2,5-dione (U73122), in acute and chronic inflammatory reactions (2004), J. Pharmacol. Exp. Ther., 309, 697-704.
Organisms: Homo sapiens
Substrates and products: 1-phosphatidyl-1D-myo-inositol 4,5-bisphosphate + H2O -> 1D-myo-inositol 1,4,5-trisphosphate + diacylglycerol
Inhibitors (-): 1-(6-((17beta-3-methoxyestra-1,3,5(10)-trien-17-yl)amino)hexyl)-1H-pyrrole-2,5-dione (significant inhibition of PLC-beta with IC50: 0.006 mM, little effect on PLC-beta1, PLC-beta3, or PLC-beta4)
IC50: 0.006 mM for 1-(6-((17beta-3-methoxyestra-1,3,5(10)-trien-17-yl)amino)hexyl)-1H-pyrrole-2,5-dione (significant inhibition of PLC-beta with IC50: 0.006 mM, little effect on PLC-beta1, PLC-beta3, or PLC-beta4)
Names used: PLC-beta2

Okamoto, H.; Unno, T.; Arima, D.; Suzuki, M.; Yan, H.D.; Matsuyama, H.; Nishimura, M.; Komori, S. Phospholipase C involvement in activation of the muscarinic receptor-operated cationic current in guinea pig ileal smooth muscle cells (2004), J. Pharmacol. Sci., 95, 203-213.
Organisms: Oryctolagus cuniculus
Natural substrates and products: PLC is involved in activation of the muscarinic receptor-operated cationic current in guinea pig ileal smooth muscle cells
Source tissue: ileal smooth muscle cell

Liu, H.T.; Huang, W.D.; Pan, Q.H.; Weng, F.H.; Zhan, J.C.; Liu, Y.; Wan, S.B.; Liu, Y.Y. Contributions of PIP(2)-specific-phospholipase C and free salicylic acid to heat acclimation-induced thermotolerance in pea leaves (2006), J. Plant Physiol., 163, 405-416.
Organisms: Pisum sativum
Natural substrates and products: PIP2-PLC is involved in the signal pathway that leads to the acquisition of heat acclimation
Substrates and products: 1-phosphatidyl-1D-myo-inositol 4,5-bisphosphate + H2O -> 1D-myo-inositol 1,4,5-trisphosphate + diacylglycerol
Localisation: plasma membrane
Source tissue: leaf
Names used: PIP(2)-specific-phospholipase; PIP2-PLC

Kim, Y.J.; Sekiya, F.; Poulin, B.; Bae, Y.S.; Rhee, S.G. Mechanism of B-cell receptor-induced phosphorylation and activation of phospholipase C-gamma2 (2004), Mol. Cell. Biol., 24, 9986-9999.
Organisms: Homo sapiens, Mus musculus
Protein: PLCG2 (P16885) [Homo sapiens]; Plcg2 (Q8CIH5) [Mus musculus]
Substrates and products: 1-phosphatidyl-1D-myo-inositol 4,5-bisphosphate + H2O -> 1D-myo-inositol 1,4,5-trisphosphate + diacylglycerol [Homo sapiens, Mus musculus]
Inhibitors (-): LY294002 inhibits the BCR-induced PLC activation in Ramos cells in a dose-dependent manner [Homo sapiens]
Source tissue: blood platelet [Homo sapiens]; JURKAT cell [Homo sapiens]; Ramos cell [Homo sapiens]; spleen [Mus musculus]
Post-translational modification: phosphoprotein (PLC-gamma2 is phosphorylated on Y753, Y759, and Y1271 in response to engagement of the B-cell receptor in Ramos cells. In Ramos cells stimulated maximally with this receptor, the extent of phosphorylation of Y1217 is three times that of Y753 or of Y759. Stimulation of Jurkat cells or platelets via their immunoreceptors elicites phosphorylation of Y753 and Y759 but not that of Y1217. A basal level of phosphorylation of Y753 is apparent in unstimulated lymphocytes. The extent of phosphorylation of Y753 and Y759, but not that of Y1217 correlates with the lipase activity of PLC-gamma2. Btk is largely, but not completely, responsible for phosphorylation of Y753 and Y759, whereas phosphorylation of Y1217 is independent of Btk. Phosphorylation of Y1217 and that of Y753 and Y759 occurs on different PLC-gamma2 molecules) [Homo sapiens]; phosphoprotein (PLC-gamma2 is phosphorylated on Y753, Y759, and Y1271 in response to engagement of the B-cell receptor in spleenic cells. In spleenic cells stimulated maximally with this receptor, the extent of phosphorylation of Y1217 is three times that of Y753 or of Y759) [Mus musculus]
Variants: Y1217F (phosphorylation site mutant) [Homo sapiens]; Y753F (phosphorylation site mutant) [Homo sapiens]; Y759F (phosphorylation site mutant) [Homo sapiens]
Names used: phospholipase C-gamma2 [Mus musculus, Homo sapiens]; PLC-gamma2 [Mus musculus, Homo sapiens]